Organism: Homo sapiens
EC: 2.3.1.85; 2.3.1.38; 2.3.1.39; 2.3.1.41; 1.1.1.100; 4.2.1.59; 1.3.1.39; 3.1.2.14

Function:
Fatty acid synthetase catalyzes the formation of long-chain fatty acids from acetyl-CoA, malonyl-CoA and NADPH. This multifunctional protein has 7 catalytic activities and an acyl carrier protein.

Enzyme or complex: Fatty acid synthase. ACP domain (Fatty acid synthase, FASN, UniProt P49327)